BPI
Type: protein
Organism: Homo sapiens
Identifier: P17213
Protein name: Bactericidal permeability-increasing protein

Curated causal relations that act on it:
1. IRX1 (Iroquois-class homeodomain protein IRX-1) represses the expression of BPI by transcriptional regulation (indirect).
  Evidence (PMID 20440264; Homo sapiens, SGC-7901 cell): We identified a number of target genes by global microarray analysis after IRX1 transfection combined with real-time PCR and chromatin immunoprecipitation assay.  Downregulation of BDKRB2, PHYHIPL, HIST2H2BE, FGF7, PTGER1, NPTX1, EGR1, COL9A3, CUGBP2, DKK3 and BPI was confirmed.